MNXR116443: enoyl-[acyl-carrier-protein] reductase (NADH)

Reaction: NADH + O-[S-(2E,9Z-hexadecadienoylpantetheine)-4'-phosphoryl]-L-serine residue + H(+) = O-(S-9Z-hexadecenoylpantetheine-4'-phosphoryl)-L-serine residue + NAD(+)
Mass and charge balanced.
Compounds:
- NADH (MNXM10; chebi:57945), C21H27N7O14P2, charge -2, SMILES NC(=O)C1=CN([C@@H]2O[C@H](COP(=O)([O-])OP(=O)([O-])OC[C@H]3O[C@@H](N4C=NC5=C4N=CN=C5N)[C@H](O)[C@@H]3O)[C@@H](O)[C@H]2O)C=CC1
- O-[S-(2E,9Z-hexadecadienoylpantetheine)-4'-phosphoryl]-L-serine residue (MNXM13134; chebi:138403), C30H51N3O9PS*2, charge -1, SMILES [*]N[C@@H](COP(=O)([O-])OCC(C)(C)[C@@H](O)C(=O)NCCC(=O)NCCSC(=O)/C=C/CCCCC/C=C\CCCCCC)C([*])=O
- H(+) (MNXM1; mnx:PROTON), H, charge 1, SMILES [H+]
- O-(S-9Z-hexadecenoylpantetheine-4'-phosphoryl)-L-serine residue (MNXM5881; chebi:83989), C30H53N3O9PS*2, charge -1, SMILES [*]N[C@@H](COP(=O)([O-])OCC(C)(C)[C@@H](O)C(=O)NCCC(=O)NCCSC(=O)CCCCCCC/C=C\CCCCCC)C([*])=O
- NAD(+) (MNXM8; chebi:57540), C21H26N7O14P2, charge -1, SMILES NC(=O)C1=CC=C[N+]([C@@H]2O[C@H](COP(=O)([O-])OP(=O)([O-])OC[C@H]3O[C@@H](N4C=NC5=C4N=CN=C5N)[C@H](O)[C@@H]3O)[C@@H](O)[C@H]2O)=C1
EC numbers: 1.3.1.9 (enoyl-[acyl-carrier-protein] reductase (NADH))

The same reaction in each source database:
- MetaCyc RXN-10661: a palmitoleoyl-[acp] + NAD+ <= a (2E,9Z)-hexadeca-2,9-dienoyl-[acp] + NADH + H+
- ModelSEED rxn44401: NAD + Palmitoleoyl-ACPs = NADH + 3 H+ + Trans-D3-cis-D9-hexadecenoyl-ACPs
